A KEGG ortholog group

[Functional classification]
  KEGG Orthology (KO) > Brite Hierarchies > Protein families: genetic information processing > Transcription factors
  Transcription factors > Prokaryotic type > Helix-turn-helix > ArsR family

Name of this ortholog: ArsR family transcriptional regulator, lead/cadmium/zinc/bismuth-responsive transcriptional repressor
KEGG ortholog K21903
Symbol: cadC, smtB

[Genes in model organisms]
  Synechocystis sp. PCC 6803: smtB

[Cross-references]
  COG: COG0640

[References]
  Sun Y et al. Role of cysteinyl residues in sensing Pb(II), Cd(II), and Zn(II) by the plasmid pI258 CadC repressor. J Biol Chem 276:14955-60 (2001) PMID:11278706
  Morita EH et al. Zinc ions inhibit the protein-DNA complex formation between cyanobacterial transcription factor SmtB and its recognition DNA sequences. Plant Cell Physiol 43:1254-8 (2002) PMID:12407207
  Turner JS et al. Zn2+-sensing by the cyanobacterial metallothionein repressor SmtB: different motifs mediate metal-induced protein-DNA dissociation. Nucleic Acids Res 24:3714-21 (1996) PMID:8871549
